Type: protein
Organism: Homo sapiens

Curated causal relations that act on it:
GGCX (Vitamin K-dependent gamma-carboxylase) up-regulates the activity of [this protein] by carboxylation.
  Evidence (PMID 28125048; Homo sapiens): Gamma-carboxylation is essential in the activation and proper functioning of multiple VK-dependent proteins (VKDP), the most well-known of which are involved in blood clotting, including coagulation factors (FII, FVII, FIX and FX) and natural anti-clotting agents (protein C, protein S (ProS; OMIM*176880) and protein Z

Regulated entity: PROZ
Identifier: P22891
Protein name: Vitamin K-dependent protein Z